Organism: Homo sapiens
Source: CORUM
Cell line: HPAEC, human pulmonary arterial endothelial cells; HMEC, human microvessel endothelial cells
Purification: coimmunoprecipitation; pull down
Reference: PMID 12766172

Subunits (3):
- TRPC1 (transient receptor potential cation channel subfamily C member 1): Short transient receptor potential channel 1
- ITPR1 (inositol 1,4,5-trisphosphate receptor type 1): Inositol 1,4,5-trisphosphate-gated calcium channel ITPR1
- RHOA (ras homolog family member A): Transforming protein RhoA

Complex: ITPR1-RHOA-TRPC1 complex
Cells were stimulated with thrombin. The authors showed that thrombin stimulation of endothelial cells induced translocation of Rho, and subsequent co-localization of Rho with TRPC1 and IP3R at the plasmalemma.
Functions: monoatomic ion channel activity; plasma membrane; monoatomic cation transport; monoatomic cation transmembrane transporter activity; inorganic ion homeostasis
